# alkylresorcinol synthase
KEGG ortholog K28571
Symbol: arsB

## Functional classification
- KEGG Orthology (KO) > Brite Hierarchies > Protein families: metabolism > Polyketide biosynthesis proteins
- Polyketide biosynthesis proteins > Polyketide synthase (PKS) > Type III PKS > Bacterial type

## Cross-references
- COG: COG3424

## References
- Funa N et al. Phenolic lipid synthesis by type III polyketide synthases is essential for cyst formation in Azotobacter vinelandii. Proc Natl Acad Sci U S A 103:6356-61 (2006) doi:10.1073/pnas.0511227103
- Satou R et al. Structural basis for cyclization specificity of two Azotobacter type III polyketide synthases: a single amino acid substitution reverses their cyclization  specificity. J Biol Chem 288:34146-34157 (2013) doi:10.1074/jbc.M113.487272
